# vapiprost
Type: synthetic organic

Targets:
- TP receptor [TBXA2R] (antagonist, selective; pKi 8.3-9.4; human; PMID 8242228, 2527074)
- TP receptor [Tbxa2r] (antagonist; pKi 7.9; mouse; PMID 9313928)